EC 2.5.1.54: 3-deoxy-7-phosphoheptulonate synthase (BRENDA) (part 1 of 6)
Reaction: phosphoenolpyruvate + D-erythrose 4-phosphate + H2O = 3-deoxy-D-arabino-hept-2-ulosonate 7-phospate + phosphate
Class: Transferases > Transferring alkyl or aryl groups, other than methyl groups > Transferring alkyl or aryl groups, other than methyl groups (only sub-subclass identified to date)
Synonyms: 2-dehydro-3-deoxy-D-arabino-heptonate-7-phosphate D-erythrose-4-phosphate-lyase (pyruvate-phosphorylating), 2-dehydro-3-deoxy-phosphoheptanoate aldolase, 2-dehydro-3-deoxy-phosphoheptonate aldolase, 2-keto-3-deoxy-D-arabino-heptonic acid 7-phosphate synthetase, 3-deoxy-7-phosphoheptulonate synthase, 3-deoxy-D-arabino heptulosonate 7-phosphate synthase, 3-deoxy-D-arabino-2-heptulosonic acid 7-phosphate synthetase, 3-deoxy-D-arabino-heptolosonate-7-phosphate synthetase, 3-deoxy-D-arabino-heptulosonate 7-phosphate synthase, 3-deoxy-D-arabino-heptulosonate 7-phosphate synthetase, 3-deoxy-D-arabino-heptulosonate-7-phosphate synthase, 3-deoxy-D-arabino-heptulosonic acid 7-phosphate synthase, 3-deoxy-D-arabinoheptulosonate 7-phosphate synthase, 7-phospho-2-dehydro-3-deoxy-D-arabino-heptonate D-erythrose-4-phosphate-lyase (pyruvate-phosphorylating), 7-phospho-2-keto-3-deoxy-D-arabino-heptonate D-erythrose-4-phosphate lyase (pyruvate-phosphorylating), aldolase, phospho-2-keto-3-deoxyheptanoate, Aro4p, AroA(Q), aroF, AroFFR, AroG, D-erythrose-4-phosphate-lyase, D-erythrose-4-phosphate-lyase (pyruvate-phosphorylating), DAH7-P synthase, DAH7-P synthase (phe), DAH7P, DAH7P synthase, DAH7PS, DAHP synthase, DAHP synthase-phe, DAHP synthase-trp, DAHP synthase-tyr, DAHP(Phe), DAHPS, deoxy-D-arabino-heptulosonate-7-phosphate synthetase, DHS, DHS1, DS-Co, DS-Mn, EC 4.1.2.15, KDPH synthase, KDPH synthetase, More, mtDAH7Ps, MtDS, NCgl0950 DAHP synthase, NCgl2098 DAHP synthase, Nme-DAH7PS, OsDAHPS, PF1690, phospho-2-dehydro-3-deoxyheptonate aldolase, phospho-2-keto-3-deoxyheptanoate aldolase, Phospho-2-keto-3-deoxyheptonate aldolase, phospho-2-keto-3-deoxyheptonic aldolase, phospho-2-oxo-3-deoxyheptonate aldolase, TmaDAH7PS
BRENDA pathways: CMP-KDO biosynthesis; chorismate metabolism
KEGG pathways: Biosynthesis of secondary metabolites; Lipopolysaccharide biosynthesis; Phenylalanine, tyrosine and tryptophan biosynthesis
MetaCyc pathways: 3-dehydroquinate biosynthesis I

Radaev, S.; Dastidar, P.; Patel, M.; Woodard, R.W.; Gatti, D.L. Structure and mechanism of 3-deoxy-D-manno-octulosonate 8-phosphate synthase (2000), J. Biol. Chem., 275, 9476-9484.
Organisms: Escherichia coli
Reaction and mechanism: phosphoenolpyruvate + D-erythrose 4-phosphate + H2O = 3-deoxy-D-arabino-hept-2-ulosonate 7-phosphate + phosphate (mechanism)
Natural substrates and products: structure comparison between 3-deoxy-7-phosphoheptulonate synthase and 3-deoxy-D-manno-octulosonate 8-phosphate synthase, EC 4.1.2.16, reveal that they share a common ancestor and adopt the same catalytic strategy
Substrates and products: phosphoenolpyruvate + D-erythrose 4-phosphate + H2O -> 2-dehydro-3-deoxy-D-arabino-heptonate 7-phosphate + phosphate
Subunits: active site structure

Howe, D.L.; Sundaram, A.K.; Wu, J.; Gatti, D.L.; Woodard, R.W. Mechanistic insight into 3-deoxy-D-manno-octulosonate-8-phosphate synthase and 3-deoxy-D-arabino-heptulosonate-7-phosphate synthase utilizing phosphorylated monosaccharide analogues (2003), Biochemistry, 42, 4843-4854.
Organisms: Escherichia coli
Protein: phenylalanine-sensitive isozyme
Reaction and mechanism: phosphoenolpyruvate + D-erythrose 4-phosphate + H2O = 3-deoxy-D-arabino-hept-2-ulosonate 7-phosphate + phosphate (mechanism)
Substrates and products: phosphoenolpyruvate + D-erythrose 4-phosphate + H2O => 2-dehydro-3-deoxy-D-arabino-heptonate 7-phosphate + phosphate; phosphoenolpyruvate + DL-glyceraldehyde 3-phosphate -> pyruvate + phosphate

Srinivasan, P.R.; Sprinson, D.B. 2-Keto-3-deoxy-D-arabo-heptonic acid 7-phosphate synthetase (1954), J. Biol. Chem., 234, 716-722.
Organisms: Escherichia coli
Protein: mutant 83-24
Reaction and mechanism: phosphoenolpyruvate + D-erythrose 4-phosphate + H2O = 3-deoxy-D-arabino-hept-2-ulosonate 7-phosphate + phosphate (mechanism)
Substrates and products: no activity with D-erythrose, D-glyceraldehyde 3-phosphate, ribose 5-phosphate, glucose 6-phosphate, glucosamine 6-phosphate, N-acetylglucosamine 6-phosphate, and pyruvate; phosphoenolpyruvate + D-erythrose 4-phosphate + H2O => 2-dehydro-3-deoxy-D-arabino-heptonate 7-phosphate + phosphate
Activators (+): 2-mercaptoethanol (activates)
Inhibitors (-): 3-deoxy-D-arabino-heptonic acid 7-phosphate; D-fructose 1,6-diphosphate; D-sedoheptulose 1,7-diphosphate; D-sedoheptulose 7-phosphate; p-chloromercuribenzoate (complete inhibition at 0.02 mM, reversible by cysteine)
KM: 1.2 mM for D-erythrose 4-phosphate (pH 6.4, 37°C); 3.5 mM for phosphoenolpyruvate (pH 6.4, 37°C)
Specific activity: 0.4 µmol/min/mg (partially purified enzyme)
pH optimum: 6.4
Temperature optimum: 37 °C (assay at)
Storage: -15°C, ammonium sulfate and acetone fractions, stable for at least several weeks
Purification: partial

Görisch, H.; Lingens, F. 2-Deoxy-D-arabino-heptulosonate-7-phosphate synthase of Streptomyces aureofaciens Tü 24 (1971), Biochim. Biophys. Acta, 242, 617-629.
Organisms: Kitasatospora aureofaciens, Kitasatospora aureofaciens Tu24
Protein: strain Tü 24 [Kitasatospora aureofaciens, Kitasatospora aureofaciens Tu24]
Reaction and mechanism: phosphoenolpyruvate + D-erythrose 4-phosphate + H2O = 3-deoxy-D-arabino-hept-2-ulosonate 7-phosphate + phosphate (ordered ping-pong bi-bi mechanism) [Kitasatospora aureofaciens]; phosphoenolpyruvate + D-erythrose 4-phosphate + H2O = 3-deoxy-D-arabino-hept-2-ulosonate 7-phosphate + phosphate (first substrate is phosphoenolpyruvate) [Kitasatospora aureofaciens]
Natural substrates and products: phosphoenolpyruvate + D-erythrose 4-phosphate + H2O -> 2-dehydro-3-deoxy-D-arabino-heptonate 7-phosphate + phosphate (first enzyme of the aromatic amino acid biosynthesis) [Kitasatospora aureofaciens, Kitasatospora aureofaciens Tu24]
Substrates and products: phosphoenolpyruvate + D-erythrose 4-phosphate + H2O -> 2-dehydro-3-deoxy-D-arabino-heptonate 7-phosphate + phosphate [Kitasatospora aureofaciens, Kitasatospora aureofaciens Tu24]
Metals and ions: Co2+ (stimulates) [Kitasatospora aureofaciens]; Co2+ (required for full activity) [Kitasatospora aureofaciens]
Activators (+): dithiothreitol (stimulates) [Kitasatospora aureofaciens]
Inhibitors (-): EDTA (reversible by Co2+) [Kitasatospora aureofaciens]; p-hydroxymercuribenzoate [Kitasatospora aureofaciens]; Phe (no inhibition) [Kitasatospora aureofaciens]
KM: 0.16 mM for D-erythrose 4-phosphate (30°C, pH 7.0) [Kitasatospora aureofaciens]; 0.3 mM for phosphoenolpyruvate (30°C, pH 7.0) [Kitasatospora aureofaciens]
Specific activity: 1.3 µmol/min/mg (partially purified enzyme) [Kitasatospora aureofaciens]
Molecular weight: 97000 Da (gel filtration) [Kitasatospora aureofaciens]
pH optimum: 7 [Kitasatospora aureofaciens]
pH range: 6.2-7.9 (pH 6.2: about 35% of maximal activity, pH 7.9: about 55% of maximal activity) [Kitasatospora aureofaciens]
Temperature optimum: 30 °C (assay at) [Kitasatospora aureofaciens]
pH stability: 6-8 (30°C, stable for at least 2 h) [Kitasatospora aureofaciens]; 7-7.5 (maximal stability) [Kitasatospora aureofaciens]
Thermal stability: phosphoenolpyruvate protects against inactivation [Kitasatospora aureofaciens]; D-erythrose 4-phosphate, erythrose and ribose 5-phosphate increase rate of inactivation [Kitasatospora aureofaciens]; 30 °C (pH 6.0-8.0, stable for at least 2 h) [Kitasatospora aureofaciens]; 50 °C (inactivation above) [Kitasatospora aureofaciens]
Stability: dithiothreitol stabilizes during incubation at 30°C for 15 min [Kitasatospora aureofaciens]
Purification: 170fold [Kitasatospora aureofaciens]

Görisch, H.; Lingens, F. 3-Deoxy-D-arabino-heptulosonate-7-phosphate synthase of Streptomyces aureofaciens Tü 24 (1971), Biochim. Biophys. Acta, 242, 630-636.
Organisms: Kitasatospora aureofaciens, Kitasatospora aureofaciens Tu24
Protein: strain Tü 24 [Kitasatospora aureofaciens, Kitasatospora aureofaciens Tu24]
Substrates and products: phosphoenolpyruvate + D-erythrose 4-phosphate + H2O -> 2-dehydro-3-deoxy-D-arabino-heptonate 7-phosphate + phosphate [Kitasatospora aureofaciens, Kitasatospora aureofaciens Tu24]
Inhibitors (-): 2-Methyl-DL-Trp (0.02 mM, 30% inhibition) [Kitasatospora aureofaciens]; 4-Methyl-DL-Trp (0.02 mM, 30% inhibition) [Kitasatospora aureofaciens]; 5-Fluoro-DL-Trp (0.02 mM, 56% inhibition) [Kitasatospora aureofaciens]; 5-hydroxy-DL-Trp (0.02 mM, 10% inhibition) [Kitasatospora aureofaciens]; 6-Methyl-DL-Trp (0.02 mM, 6% inhibition) [Kitasatospora aureofaciens]; 7-Aza-DL-Trp (0.02 mM, 9% inhibition) [Kitasatospora aureofaciens]; 7-Methyl-DL-Trp (0.02 mM, 14% inhibition) [Kitasatospora aureofaciens]; DL-Dibromotryptophan (0.02 mM, 52% inhibition) [Kitasatospora aureofaciens]; DL-erythro-beta-Methyltryptophan (0.02 mM, 40% inhibition) [Kitasatospora aureofaciens]; DL-Homotryptophan (0.02 mM, 46% inhibition) [Kitasatospora aureofaciens]; N-alpha-methyl-DL-Trp (0.02 mM, 60% inhibition) [Kitasatospora aureofaciens]; Trp (0.02 mM, 65% inhibition; non-competitive against phosphoenolpyruvate and competitive for D-erythrose 4-phosphate; strongly dependent on pH; Trp-sensitive isozyme) [Kitasatospora aureofaciens]

DeLeo, A.B.; Dayan, J.; Sprinson, D.B. Purification and kinetics of tyrosine-sensitive 3-deoxy-D-arabino-heptulosonic acid 7-phosphate synthetase from Salmonella (1973), J. Biol. Chem., 248, 2344-2353.
Organisms: Salmonella enterica subsp. enterica serovar Typhimurium
Protein: tyrosine-sensitive isozyme; operator-constitutive strain tyrO
Reaction and mechanism: phosphoenolpyruvate + D-erythrose 4-phosphate + H2O = 3-deoxy-D-arabino-hept-2-ulosonate 7-phosphate + phosphate (sequential mechanism); phosphoenolpyruvate + D-erythrose 4-phosphate + H2O = 3-deoxy-D-arabino-hept-2-ulosonate 7-phosphate + phosphate (ordered ping-pong bi-bi mechanism)
Natural substrates and products: phosphoenolpyruvate + D-erythrose 4-phosphate + H2O -> 2-dehydro-3-deoxy-D-arabino-heptonate 7-phosphate + phosphate (first enzyme of the aromatic amino acid biosynthesis)
Substrates and products: phosphoenolpyruvate + D-erythrose 4-phosphate + H2O <=> 2-dehydro-3-deoxy-D-arabino-heptonate 7-phosphate + phosphate
Metals and ions: Co2+ (not required, Co2+ is inhibitory at concentrations above 0.1 mM)
Inhibitors (-): Co2+ (concentrations above 0.1 mM); EDTA (no inhibition); phosphate (phosphate buffer destabilizes)
Ki: product inhibition pattern
KM: kinetics; 0.013 mM for D-erythrose 4-phosphate (pH 7.4, 37°C); 0.015 mM for phosphoenolpyruvate (pH 7.4, 37°C)
Specific activity: 18.5 µmol/min/mg (purified enzyme)
Molecular weight: 100000 Da (gel filtration)
pH optimum: 7.4 (Hepes buffer)
Temperature optimum: 37 °C (assay at)

Friedrich, C.G.; Schlegel, H.G. Aromatic amino acid biosynthesis in Alcaligenes eutrophus H16. I. Properties and regulation of 3-deoxy-D-arabino heptulosonate 7-phosphate synthase (1975), Arch. Microbiol., 103, 133-140.
Organisms: Alcaligenes faecalis, Cupriavidus necator H16 / ATCC 23440 / NCIB 10442 / S-10-1, Xanthobacter autotrophicus, Xanthobacter autotrophicus 7C, Cupriavidus necator
Protein: basonym Alcaligenes eutrophus [Cupriavidus necator]
Natural substrates and products: phosphoenolpyruvate + D-erythrose 4-phosphate + H2O -> 2-dehydro-3-deoxy-D-arabino-heptonate 7-phosphate + phosphate (no repression by the aromatic amino acids) [Cupriavidus necator, Cupriavidus necator H16 / ATCC 23440 / NCIB 10442 / S-10-1]
Substrates and products: phosphoenolpyruvate + D-erythrose 4-phosphate + H2O -> 2-dehydro-3-deoxy-D-arabino-heptonate 7-phosphate + phosphate [Alcaligenes faecalis, Cupriavidus necator, Xanthobacter autotrophicus, Xanthobacter autotrophicus 7C, Cupriavidus necator H16 / ATCC 23440 / NCIB 10442 / S-10-1]
Inhibitors (-): Co2+ (weak) [Cupriavidus necator]; Cu2+ (weak) [Cupriavidus necator]; EDTA (no inhibition) [Cupriavidus necator]; Hg2+ (complete inhibition at 1 mM) [Cupriavidus necator]; no inhibition by Tyr and Phe [Xanthobacter autotrophicus]; Na2SO4 (slightly) [Cupriavidus necator]; Ni2+ (weak) [Cupriavidus necator]; Phe (0.5 mM, 60% inhibition; Phe-sensitive isozyme) [Cupriavidus necator]; Phe (no inhibition; Phe-sensitive isozyme; strain 12/60/X, no inhibition; strain H1, strain H20 and strain 3/2: cumulative inhibition of Tyr and Phe) [Xanthobacter autotrophicus]; Tyr (0.5 mM, 20% inhibition; Tyr-sensitive isozyme) [Cupriavidus necator]; Tyr (strain 33/X strongly but not totally inhibited; strain H1, strain H20 and strain 3/2: cumulative inhibition of Tyr and Phe; Tyr-sensitive isozyme) [Xanthobacter autotrophicus]; Zn2+ [Cupriavidus necator]
KM: 0.043 mM for phosphoenolpyruvate (pH 7.8, 25°C) [Cupriavidus necator]; 0.055 mM for D-erythrose 4-phosphate (pH 7.8, 25°C) [Cupriavidus necator]
Specific activity: 0.026 µmol/min/mg (partially purified enzyme) [Cupriavidus necator]
pH optimum: 7.2-8.2 [Cupriavidus necator]
pH range: 6.5-9 (pH 6.5: about 35% of maximal activity, pH 9.0: about 60% of maximal activity) [Cupriavidus necator]
Temperature optimum: 25 °C (assay at) [Cupriavidus necator]; 40 °C [Cupriavidus necator]
Thermal stability: phosphoenolpyruvate protects against inactivation [Cupriavidus necator]; 50 °C (inactivation above) [Cupriavidus necator]
Stability: loss of 50% activity by freezing and thawing the cell extract [Cupriavidus necator]; unstable during manipulations such as dialysis, dilution, ammonium sulfate fractionation, chromatography on DEAE-cellulose or Sephadex G-200 [Cupriavidus necator]
Purification: partially [Cupriavidus necator]

Dusha, I.; Dénes, G. Purification and properties of tyrosine-sensitive 3-deoxy-D-arabino-heptulosonate-7-phosphate synthetase of Escherichia coli K12 (1976), Biochim. Biophys. Acta, 438, 563-573.
Organisms: Escherichia coli
Protein: tyrosine-sensitive isozyme; deletion mutant strain H80c from strain HfrH
Reaction and mechanism: phosphoenolpyruvate + D-erythrose 4-phosphate + H2O = 3-deoxy-D-arabino-hept-2-ulosonate 7-phosphate + phosphate (mechanism)
Natural substrates and products: phosphoenolpyruvate + D-erythrose 4-phosphate + H2O -> 2-dehydro-3-deoxy-D-arabino-heptonate 7-phosphate + phosphate (first enzyme of the aromatic amino acid biosynthesis)
Substrates and products: phosphoenolpyruvate + D-erythrose 4-phosphate + H2O -> 2-dehydro-3-deoxy-D-arabino-heptonate 7-phosphate + phosphate
Metals and ions: Co2+ (2-2.5fold increase in activity at 0.1 mM)
Inhibitors (-): EDTA (reversible by Co2+); Phe (no inhibition); Tyr (0.02 mM, 50% inhibition; Tyr-sensitive isozyme)
Ki: 0.02 mM for Tyr (pH 7.0, 24°C)
KM: kinetics
Specific activity: 2.1 µmol/min/mg (purified enzyme)
pH optimum: 7
Temperature optimum: 24 °C (assay at)
Stability: Co2+ stabilizes

Schoner, R.; Herrmann, K.M. 3-Deoxy-D-arabino-heptulosonate 7-phosphate synthase. Purification, properties, and kinetics of the tyrosine-sensitive isoenzyme from Escherichia coli (1976), J. Biol. Chem., 251, 5440-5447.
Organisms: Escherichia coli
Protein: tyrosine-sensitive isozyme
Reaction and mechanism: phosphoenolpyruvate + D-erythrose 4-phosphate + H2O = 3-deoxy-D-arabino-hept-2-ulosonate 7-phosphate + phosphate (mechanism); phosphoenolpyruvate + D-erythrose 4-phosphate + H2O = 3-deoxy-D-arabino-hept-2-ulosonate 7-phosphate + phosphate (ordered ping-pong bi-bi mechanism)
Substrates and products: phosphoenolpyruvate + D-erythrose 4-phosphate + H2O -> 2-dehydro-3-deoxy-D-arabino-heptonate 7-phosphate + phosphate
Inhibitors (-): phosphate (non-competitive with respect to both phosphoenolpyruvate and D-erythrose 4-phosphate); Tyr (feedback inhibition; noncompetitive with respect to D-erythrose 4-phosphate, competitive with respect to phosphoenolpyruvate; Tyr-sensitive isozyme)
KM: kinetics; 0.0058 mM for phosphoenolpyruvate (pH 7.0, 37°C); 0.0965 mM for D-erythrose 4-phosphate (pH 7.0, 37°C)
kcat: 122 s-1 for phosphoenolpyruvate (pH 7.0, 37°C, MW 79000 assumed); 122 s-1 for D-erythrose 4-phosphate (pH 7.0, 37°C, MW 79000 assumed)
Specific activity: 56 µmol/min/mg (purified enzyme)
Subunits: x * 39000, either a rapid monomer-dimer equilibrium or a very asymetric shape for the native enzyme, SDS-PAGE
Molecular weight: 39000 Da (x * 39000, either a rapid monomer-dimer equilibrium or a very asymetric shape for the native enzyme, SDS-PAGE); 66000 Da (gel filtration)
pH optimum: 7
pH range: 5.7-8.5 (pH 5.7: about 25% of maximal activity, pH 8.5: about 30% of maximal activity)
Temperature optimum: 37 °C (assay at)
Thermal stability: 25 °C (2 h, in 3(N-morpholono)propane-sulfonic acid buffer, 50% loss of activity); 25 °C (1 h, in 1,3-bis[tris(hydroxymethyl)methylamino]propane buffer, 10% loss of activity)
Stability: phosphoenolpyruvate stabilizes
Storage: -20°C, in phosphate buffer containing phosphoenolpyruvate, stable for several months
Purification: 105fold

Simpson, R.J.; Davidson, B.E. Studies on 3-deoxy-D-arabinoheptulosonate-7-phosphate synthetase(phe) from Escherichia coli. Purification and subunit structure (1976), Eur. J. Biochem., 70, 493-500.
Organisms: Escherichia coli
Protein: K12
Substrates and products: phosphoenolpyruvate + D-erythrose 4-phosphate + H2O -> 2-dehydro-3-deoxy-D-arabino-heptonate 7-phosphate + phosphate
Specific activity: 67 µmol/min/mg (purified enzyme)
Subunits: x * 33000, SDS-PAGE
Molecular weight: 33000 Da (x * 33000, SDS-PAGE); 105000 Da (strain JP401, gel filtration); 110000 Da (gel filtration); 110000 Da (strain JP1525)
Storage: -20°C, 0.1 M potassium phosphate, pH 6.5, 1 mM phosphoenolpyruvate, stable for at least 6 months
Purification: strain JP1525

Simpson, R.J.; Davidson, B.E. Studies on 3-deoxy-D-arabinoheptulosonate-7-phosphate synthetase(phe) from Escherichia coli K12. 2. Kinetic properties (1976), Eur. J. Biochem., 70, 501-507.
Organisms: Escherichia coli
Protein: K12
Reaction and mechanism: phosphoenolpyruvate + D-erythrose 4-phosphate + H2O = 3-deoxy-D-arabino-hept-2-ulosonate 7-phosphate + phosphate (sequential mechanism)
Substrates and products: phosphoenolpyruvate + D-erythrose 4-phosphate + H2O -> 2-dehydro-3-deoxy-D-arabino-heptonate 7-phosphate + phosphate
Inhibitors (-): 2,3-bisphosphoglycerate; 2-phosphoglycerate (competitive with respect to phosphoenolpyruvate); 3-Methylphosphoenolpyruvate; 3-Propylphosphoenolpyruvate
KM: 0.08 mM for phosphoenolpyruvate (37°C, pH 7.0); 0.9 mM for D-erythrose 4-phosphate (pH 7.0, 37°C)
pH optimum: 7
Temperature optimum: 37 °C (assay at)

Simpson, R.J.; Davidson, B.E. Studies on 3-deoxy-D-arabinoheptulosonate-7-phosphate synthetase(phe) from Escherichia coli K12. 3. Structural studies (1976), Eur. J. Biochem., 70, 509-516.
Organisms: Escherichia coli
Protein: K12
Substrates and products: phosphoenolpyruvate + D-erythrose 4-phosphate + H2O -> 2-dehydro-3-deoxy-D-arabino-heptonate 7-phosphate + phosphate
Activators (+): sulfhydryl groups and possibly a Lys residue may be implicated in activity
Inhibitors (-): 5,5'-dithiobis(2-nitrobenzoate); alpha-Methylphenylalanine; beta-phenylserine; beta-Thienylalanine; m-Chlorophenylalanine; m-Fluorophenylalanine; m-hydroxyphenylalanine; N-bromosuccinimide; N-ethylmaleimide; o-chlorophenylalanine; o-Fluorophenylalanine; o-hydroxyphenylalanine; p-aminophenylalanine; p-Fluorophenylalanine; Phe (L-Phe; Phe-sensitive isozyme); Tetranitromethane; Trinitrobenzene sulfonate; Tyr (L-Tyr; Tyr-sensitive isozyme)

Hu, Ch.Y.; Sprinson, D.B. Properties of tyrosine-inhibitable 3-deoxy-D-arabinoheptulosonic acid-7-phosphate synthase from Salmonella (1977), J. Bacteriol., 129, 177-183.
Organisms: Salmonella enterica subsp. enterica serovar Typhimurium, Salmonella enterica subsp. enterica serovar Typhimurium SG12
Protein: tyrosine-sensitive isozyme; operator-constitutive strain tyrO [Salmonella enterica subsp. enterica serovar Typhimurium]
Substrates and products: phosphoenolpyruvate + D-erythrose 4-phosphate + H2O -> 2-dehydro-3-deoxy-D-arabino-heptonate 7-phosphate + phosphate [Salmonella enterica subsp. enterica serovar Typhimurium, Salmonella enterica subsp. enterica serovar Typhimurium SG12]
Inhibitors (-): (1R,2S)-1,2-epoxypropylphosphonic acid [Salmonella enterica subsp. enterica serovar Typhimurium]; (Z)-Phosphoenol 3-fluoropyruvate [Salmonella enterica subsp. enterica serovar Typhimurium]; Phosphoenol 2-oxobutanoate [Salmonella enterica subsp. enterica serovar Typhimurium]; Tyr (noncompetitive with respect to D-erythrose 4-phosphate, competitive with respect to phosphoenolpyruvate; Tyr-sensitive isozyme) [Salmonella enterica subsp. enterica serovar Typhimurium]
Specific activity: 37.5 µmol/min/mg (purified enzyme) [Salmonella enterica subsp. enterica serovar Typhimurium]
Subunits: dimer (2 * 40000, SDS-PAGE) [Salmonella enterica subsp. enterica serovar Typhimurium]
Molecular weight: 40000 Da (2 * 40000, SDS-PAGE) [Salmonella enterica subsp. enterica serovar Typhimurium]; 76000 Da (gel filtration) [Salmonella enterica subsp. enterica serovar Typhimurium]
Purification: 173fold [Salmonella enterica subsp. enterica serovar Typhimurium]

Bracher, M.; Schweingruber, M.E. Purification of the tyrosine inhibitable 3-deoxy-D-arabino-heptulosonate-7-phosphate synthase from Schizosaccharomyces pombe (1977), Biochim. Biophys. Acta, 485, 446-451.
Organisms: Schizosaccharomyces pombe
Protein: tyrosine-sensitive isozyme
Substrates and products: phosphoenolpyruvate + D-erythrose 4-phosphate + H2O -> 2-dehydro-3-deoxy-D-arabino-heptonate 7-phosphate + phosphate
Metals and ions: Co2+ (no stimulation of purified enzyme)
Inhibitors (-): Tyr (at pH 6.2-7.8; Tyr-sensitive isozyme)
Specific activity: 10.75 µmol/min/mg (purified enzyme)
Subunits: dimer
pH optimum: 6.2-7.8
Storage: 0.1 M potassium phosphate, pH 7.4, 1 mM phosphoenolpyruvate, 0.02% NaN3, purified enzyme, stable for 2-3 months
Purification: 326fold

McCandliss, R.J.; Poling, M.D.; Herrmann, K.M. 3-Deoxy-D-arabino-heptulosonate 7-phosphate synthase. Purification and molecular characterization of the phenylalanine-sensitive isoenzyme from Escherichia coli (1978), J. Biol. Chem., 253, 4259-4265.
Organisms: Escherichia coli, Escherichia coli HE 401
Protein: K12; phenylalanine-sensitive isozyme [Escherichia coli]
Substrates and products: phosphoenolpyruvate + D-erythrose 4-phosphate + H2O -> 2-dehydro-3-deoxy-D-arabino-heptonate 7-phosphate + phosphate [Escherichia coli, Escherichia coli HE 401]
Metals and ions: Co2+ (no effect) [Escherichia coli]
Inhibitors (-): beta-2-Thienyl-D,L-Ala [Escherichia coli]; dihydroxyphenylalanine [Escherichia coli]; Phe (L-Phe; Phe-sensitive isozyme; strong) [Escherichia coli]; Tyr (Tyr-sensitive isozyme) [Escherichia coli]
Specific activity: 82.6 µmol/min/mg (purified enzyme) [Escherichia coli]
Subunits: tetramer (4 * 35000, Phe-sensitive isozyme, SDS-PAGE) [Escherichia coli]
Molecular weight: 35000 Da (4 * 35000, Phe-sensitive isozyme, SDS-PAGE) [Escherichia coli]; 136000 Da (equilibrium sedimentation) [Escherichia coli]; 140000 Da (gel filtration and sedimentation equilibrium analysis) [Escherichia coli]
pH optimum: 6.5-7 [Escherichia coli]
pH range: 6-8.5 (pH 6.0: about 65% of maximal activity, pH 8.5: about 50% of maximal activity) [Escherichia coli]
Storage: -20°C, in phosphate buffer containing phosphoenolpyruvate, stable for several months [Escherichia coli]
Purification: 683fold [Escherichia coli]

Ganson, R.J.; Jensen, R.A. The essential role of cobalt in the inhibition of the cytosolic isoenzyme of 3-deoxy-D-arabino-heptulosonate-7-phosphate synthase from Nicotiana silvestris by glyphosate (1988), Arch. Biochem. Biophys., 260, 85-93.
Organisms: Nicotiana sylvestris
Protein: cytosolic isozyme
Substrates and products: phosphoenolpyruvate + D-erythrose 4-phosphate + H2O -> 2-dehydro-3-deoxy-D-arabino-heptonate 7-phosphate + phosphate
Inhibitors (-): N-[Phosphomonomethyl]glycine (concentration of Co2+ markedly increases the concentration of N-[phosphomonomethyl]glycine required for inhibition; cytosolic isozyme; i.e. glyphosate)
Localisation: cytosol (isozyme)
pH optimum: 8.6 (assay at)
Temperature optimum: 37 °C (assay at)
Purification: partial

Pinto, J.E.B.P.; Dyer, W.E.; Weller, S.C.; Herrmann, K.M. Glyphosate induces 3-deoxy-D-arabino-heptulosonate 7-phosphate synthase in potato (Solanum tuberosum L.) Cells grown in suspension culture (1988), Plant Physiol., 87, 891-893.
Organisms: Solanum tuberosum
Protein: cv. Superior
Natural substrates and products: phosphoenolpyruvate + D-erythrose 4-phosphate + H2O -> 2-dehydro-3-deoxy-D-arabino-heptonate 7-phosphate + phosphate (enzyme is induced by N-[phosphomonomethyl]glycine); phosphoenolpyruvate + D-erythrose 4-phosphate + H2O -> 2-dehydro-3-deoxy-D-arabino-heptonate 7-phosphate + phosphate (first enzyme of the aromatic amino acid biosynthesis)
Substrates and products: phosphoenolpyruvate + D-erythrose 4-phosphate + H2O -> 2-dehydro-3-deoxy-D-arabino-heptonate 7-phosphate + phosphate
Activators (+): N-[Phosphomonomethyl]glycine (i.e. glyphosate); N-[Phosphomonomethyl]glycine (induces synthesis of enzyme)
Source tissue: cell culture; cell suspension culture

Pinto, J.E.B.P.; Suzich, J.A.; Herrmann, K.M. 3-Deoxy-D-arabino-heptulosonate 7-phosphate synthase from potato tuber (Solanum tuberosum L.) (1986), Plant Physiol., 82, 1040-1044.
Organisms: Solanum tuberosum
Substrates and products: phosphoenolpyruvate + D-erythrose 4-phosphate + H2O -> 2-dehydro-3-deoxy-D-arabino-heptonate 7-phosphate + phosphate
Metals and ions: Co2+ (slightly stimulating); Mg2+ (slightly); Mn2+ (stimulates)
Activators (+): Chorismic acid (stimulates); L-Trp (activates)
Inhibitors (-): Cu2+; Fe2+; Zn2+
Specific activity: 16.4 µmol/min/mg (purified enzyme)
Source tissue: tuber
Subunits: dimer (2 * 54000, SDS-PAGE)
Molecular weight: 54000 Da (2 * 54000, SDS-PAGE); 110000 Da (gel filtration)
pH optimum: 2 forms with pIs of pH 8.4 and pH 7.8; 7
pH range: 6-7.6 (pH 6.0: about 30% of maximal activity, pH 7.6: about 60% of maximal activity)
Purification: 820fold

Teshiba, S.; Furter, R.; Niederberger, P.; Braus, G.; Paravicini, G.; Hütter, R. Cloning of the ARO3 gene of Saccharomyces cerevisiae and its regulation (1986), Mol. Gen. Genet., 205, 353-357.
Organisms: Saccharomyces cerevisiae
Protein: ARO3-encoded isozyme is a phenylalanine-sensitive isozyme; ARO4-encoded isozyme is a tyrosine-sensitive isozyme
Substrates and products: phosphoenolpyruvate + D-erythrose 4-phosphate + H2O -> 2-dehydro-3-deoxy-D-arabino-heptonate 7-phosphate + phosphate
Cloning: ARO3 gene, expression in deficient strain and in Escherichia coli strain JA196

Suzich, J.A.; Dean, J.F.D.; Herrmann, K.M. 3-Deoxy-D-arabino-heptulosonate 7-phosphate synthase from carrot root (Daucus carota) is a hysteretic enzyme (1985), Plant Physiol., 79, 765-770.
Organisms: Daucus carota
Protein: 3 enzymes: I, II, and II
Natural substrates and products: phosphoenolpyruvate + D-erythrose 4-phosphate + H2O -> 2-dehydro-3-deoxy-D-arabino-heptonate 7-phosphate + phosphate (first enzyme of the aromatic amino acid biosynthesis)
Substrates and products: phosphoenolpyruvate + D-erythrose 4-phosphate + H2O -> 2-dehydro-3-deoxy-D-arabino-heptonate 7-phosphate + phosphate
Metals and ions: Mn2+ (stimulates)
Activators (+): L-Trp (activates)
Inhibitors (-): 7-phospho-2-dehydro-3-deoxy-D-arabino-heptonate (product inhibition); EDTA; metal chelators; phosphate (non-competitive with respect to both phosphoenolpyruvate and D-erythrose 4-phosphate)
KM: 0.03 mM for phosphoenolpyruvate (pH 7.0, 25°C); 0.07 mM for D-erythrose 4-phosphate (pH 7.0, 25°C)
Specific activity: 7.1 µmol/min/mg (purified enzyme)
Source tissue: root
Subunits: dimer (2 * 53000, SDS-PAGE)
Molecular weight: 53000 Da (2 * 53000, SDS-PAGE); 103000 Da (gel filtration)
pH optimum: 7 (assay at); 7.1
Temperature optimum: 25 °C (assay at)
Stability: Mn2+ stabilizes during purification
Purification: enzyme III

Berry, A.; Johnson, J.L.; Jensen, R.A. Phenylalanine hydroxylase and isozymes of 3-deoxy-D-arabino-heptulosonate 7-phosphate synthase in relationship to the phylogenetic position of Pseudomonas acidovorans (Ps. Sp. ATCC 11299a) (1985), Arch. Microbiol., 141, 32-39.
Organisms: Comamonas testosteroni, Delftia acidovorans, Hydrogenophaga palleronii
Protein: strain ATCC 17409 [Comamonas testosteroni]; strain ATCC 11299a, two distinct regulatory isoenzymes: DAHP synthase-phe and DAHP synthase-tyr; i.e. Comamonas terrigena [Delftia acidovorans]; strain ATCC 17724 [Hydrogenophaga palleronii]
Substrates and products: phosphoenolpyruvate + D-erythrose 4-phosphate + H2O -> 2-dehydro-3-deoxy-D-arabino-heptonate 7-phosphate + phosphate [Comamonas testosteroni, Delftia acidovorans, Hydrogenophaga palleronii]
Inhibitors (-): Phe (0.04 mM, 50% inhibition of DAHP synthase-phe; L-Phe; Phe-sensitive isozyme) [Delftia acidovorans]; Tyr (0.04 mM, 50% inhibition of DAHP synthase-tyr; L-Tyr; Tyr-sensitive isozyme) [Delftia acidovorans]
KM: 0.2 mM for phosphoenolpyruvate (DAHP synthase-phe, pH 7.0, 37°C) [Delftia acidovorans]; 0.26 mM for phosphoenolpyruvate (DAHP synthase-tyr, pH 7.0, 37°C) [Delftia acidovorans]; 0.77 mM for D-erythrose 4-phosphate (DAHP synthase-tyr, pH 7.0, 37°C) [Delftia acidovorans]; 0.87 mM for D-erythrose 4-phosphate (DAHP synthase-phe, pH 7.0, 37°C) [Delftia acidovorans]
Molecular weight: 67000 Da (DAHP synthase-phe, gel filtration) [Delftia acidovorans]; 251000 Da (DAHP synthase-tyr, gel filtration) [Delftia acidovorans]
pH optimum: 6.8-7.2 (DAHP synthase-phe) [Delftia acidovorans]; 7 (DAHP synthase-tyr) [Delftia acidovorans]
Temperature optimum: 37 °C (assay at) [Delftia acidovorans]

Whitaker, R.J.; Fiske, M.J.; Jensen, R.A. Pseudomonas aeruginosa possesses two novel regulatory isozymes of 3-deoxy-D-arabino-heptulosonate 7-phosphate synthase (1982), J. Biol. Chem., 257, 12789-12794.
Organisms: Pseudomonas aeruginosa
Protein: 2 isoenzymes: tyrosine-sensitive DAHP synthase-tyr and tryptophane-sensitive DAHP synthase-trp
Substrates and products: phosphoenolpyruvate + D-erythrose 4-phosphate + H2O -> 2-dehydro-3-deoxy-D-arabino-heptonate 7-phosphate + phosphate
Inhibitors (-): chorismate (competitive against phosphoenolpyruvate, noncompetitive against D-erythrose 4-phosphate; DAHP synthase-trp); phenylpyruvate (DAHP synthase-tyr); Trp (DAHP synthase-trp; non-competitive against phosphoenolpyruvate and competitive for D-erythrose 4-phosphate; Trp-sensitive isozyme); Tyr (DAHP synthase-tyr; L-Tyr; Tyr-sensitive isozyme)
Ki: 0.005 mM for Trp (synthase-trp isozyme, versus D-erythrose 4-phosphate, 37°C, pH 7.0); 0.023 mM for Tyr (synthase-tyr isozyme, versus D-erythrose 4-phosphate, 37°C, pH 7.0); 0.023 mM for Tyr (synthase-tyr isozyme, versus phosphoenolpyruvate, 37°C, pH 7.0); 0.04 mM for Trp (synthase-trp isozyme, versus phosphoenolpyruvate, 37°C, pH 7.0); 1.35 mM for chorismate (synthase-trp isozyme, versus phosphoenolpyruvate, 37°C, pH 7.0); 1.35 mM for phenylpyruvate (synthase-tyr isozyme, versus D-erythrose 4-phosphate, 37°C, pH 7.0); 2.25 mM for chorismate (synthase-trp isozyme, versus D-erythrose 4-phosphate, 37°C, pH 7.0); 2.55 mM for phenylpyruvate (synthase-tyr isozyme, versus phosphoenolpyruvate, 37°C, pH 7.0)
KM: 0.56 mM for D-erythrose 4-phosphate (DAHP synthase-trp, pH 7.0, 37°C); 1 mM for phosphoenolpyruvate (DAHP synthase-tyr, pH 7.0, 37°C); 1 mM for D-erythrose 4-phosphate (DAHP synthase-tyr, pH 7.0, 37°C); 1.11 mM for phosphoenolpyruvate (DAHP synthase-trp, pH 7.0, 37°C)
Specific activity: 0.005 µmol/min/mg (partially purified isozyme synthase-trp); 0.056 µmol/min/mg (partially purified isozyme synthase-tyr)
Molecular weight: 137000 Da (DAHP synthase-tyr, gel filtration); 175000 Da (DAHP synthase-trp, gel filtration)
pH optimum: 6.8 (DAHP synthase-tyr); 7 (assay at); 7.2 (DAHP synthase-trp)
Temperature optimum: 37 °C (assay at)
Purification: partially, 2 isozymes